Regulon: virS regulon
Organism: Mycobacterium tuberculosis H37Rv
Source: Abasy Atlas
Regulator gene: HTH-type transcriptional regulator VirS

Activated targets (1):
- virS, HTH-type transcriptional regulator VirS: weak evidence

Targets with no stated sign (1):
- mymA, FAD-containing monooxygenase MymA: weak evidence
